5-dehydro-6-demethoxyfumagillol synthase
Rhea reaction RHEA:74591

Enzyme classification: EC 1.14.14.184, 5-dehydro-6-demethoxyfumagillol synthase
Equation: (+)-exo-beta-bergamotene + 2 reduced [NADPH--hemoprotein reductase] + 3 O2 = 5-dehydro-6-demethoxyfumagillol + 2 oxidized [NADPH--hemoprotein reductase] + 3 H2O + 2 H(+)
Left side:
- (+)-exo-beta-bergamotene [(+)-exo-β-bergamotene]: CHEBI:193166; formula C15H24, charge 0; SMILES C=C1CC[C@H]2C[C@@H]1[C@]2(C)CCC=C(C)C
- 2 x reduced [NADPH--hemoprotein reductase]: GENERIC:11964; reactive part FMNH2 (CHEBI:57618)
- 3 x O2 [dioxygen]: CHEBI:15379; formula O2, charge 0; SMILES O=O
Right side:
- 5-dehydro-6-demethoxyfumagillol: CHEBI:193517; formula C15H22O3, charge 0; SMILES CC(C)=CC[C@H]1O[C@]1(C)[C@H]1CC(=O)CC[C@]12CO2
- 2 x oxidized [NADPH--hemoprotein reductase]: GENERIC:11965; reactive part FMN (CHEBI:58210)
- 2 x H(+) [hydron]: CHEBI:15378; formula H, charge 1; SMILES [H+]
- 3 x H2O [water]: CHEBI:15377; formula H2O, charge 0; SMILES O
Reaction SMILES (left to right): C=C1CC[C@H]2C[C@@H]1[C@]2(C)CCC=C(C)C.CC1=C(C)C=C2C(=C1)NC1=C(NC(=O)NC1=O)N2C[C@H](O)[C@H](O)[C@H](O)COP(=O)([O-])[O-].CC1=C(C)C=C2C(=C1)NC1=C(NC(=O)NC1=O)N2C[C@H](O)[C@H](O)[C@H](O)COP(=O)([O-])[O-].O=O.O=O.O=O>>[H][C@]1([C@@]2(C)O[C@]2([H])CC=C(C)C)CC(=O)CC[C@]12CO2.CC1=C(C)C=C2C(=C1)/N=C1/C(=O)[N-]C(=O)N=C1N2C[C@H](O)[C@H](O)[C@H](O)COP(=O)([O-])[O-].CC1=C(C)C=C2C(=C1)/N=C1/C(=O)[N-]C(=O)N=C1N2C[C@H](O)[C@H](O)[C@H](O)COP(=O)([O-])[O-].[H]O[H].[H]O[H].[H]O[H].[H+].[H+]
Status: approved, chemically balanced.
Cross-references: MetaCyc RXN-23549; KEGG R13117
Comment: Multi-step reaction: RHEA:74695 + RHEA:74699 + RHEA:74703

Enzymes curated in Swiss-Prot (1 proteins, 1 organisms):
- Aspergillus fumigatus (strain ATCC MYA-4609 / CBS 101355 / FGSC A1100 / Af293) (Neosartorya fumigata): af510, Multifunctional cytochrome P450 monooxygenase af510 (Q4WAZ6; physiological direction left-to-right; experimental; PMID:24568283)

Literature: PMID:24568283
